Reaction: 4-aminophenol (MNXM1712) + H(+) (MNXM1) + H2O (WATER) = hydroquinone (MNXM376) + NH4(+) (MNXM729302)
Mass and charge balanced.

The same reaction in each source database:
- MetaCyc: 4-aminophenol + H2O + H+ => hydroquinone + ammonium
- ModelSEED: H2O + H+ + p-Aminophenol = NH3 + Quinol

Names: benzene-1,4-diol synthase
EC numbers: 3.5.4; 3.5.4.-
Source identifiers: MetaCyc RXN-13560, ModelSEED rxn42899
MetaNetX MNXR118169
